Reaction: H+ + NADPH + O2 + 3-Methylorcinaldehyde <-> H2O + NADP+ + 2-Hydroxy-6-(hydroxymethylene)-2,5-dimethylcyclohex-4-ene-1,3-dione (SABIO-RK)

Talaromyces stipitatus: Oxidoreductases (EC 1), tropB (B8M9J8). Source: Genetic, molecular, and biochemical basis of fungal tropolone biosynthesis (PMID 22508998).
  - 3-Methylorcinaldehyde + H+ + O2 + NADPH => 2-Hydroxy-6-(hydroxymethylene)-2,5-dimethylcyclohex-4-ene-1,3-dione + NADP+ + H2O; cofactor FAD; recombinant; kcat 3.4 s^-1, Km(NADPH) 6.53e-05 M